A biosynthetic gene cluster
Organism: Thermoactinomyces sp. AS95 (NCBI taxon 1811386)
Biosynthetic class: NRPS, Type I
Locus: LSVF01000006.1, positions 41095-51690
Annotation: completeness unknown, quality questionable.

Genes, in cluster order
AYX07_11040 (KYQ85937.1; 3531 aa, + strand): hypothetical protein. predicted role: biosynthetic; domain order Condensation_DCL - AMP-binding - PCP - Condensation_LCL - AMP-binding - PCP - Condensation_LCL - AMP-binding - PCP - Epimerization - TIGR01720

References: PMID 32528927

This cluster makes thermoactinoamide A (MIBiG BGC0002437).

Compounds
thermoactinoamide A: SMILES CC[C@H](C)[C@@H]1C(=O)N[C@@H](C(=O)N[C@H](C(=O)N[C@H](C(=O)N[C@@H](C(=O)N[C@H](C(=O)N1)CC(C)C)CC(C)C)CC(C)C)C(C)C)CC2=CC=C(C=C2)O; database ids npatlas:NPA022444